The MHC II Receptor (MHC2R) Family (TC 9.A.75)

Transporter Classification Database family. Class 9: Incompletely Characterized Transport Systems; subclass 9.A: Recognized transporters of unknown biochemical mechanism.

The MHC II Receptor (MHC2R) Family

This family consists of a complex of 3 proteins, DQ α-1, DQ β-1, which together comprise a heterodimer, and CD74, a homotrimer that forms a nanomeric complex with three DQ α/β dimers. CD74 plays a role in MHC class II antigen processing by stabilizing the peptide-free class II alpha/beta heterodimers in a complex soon after their synthesis, and directing transport of the complex from the endoplasmic reticulum to the endosomal/lysosomal system where the antigen processing and binding of antigenic peptides to MHC class II (DG α-1/DG β-1) takes place. CD74 also serves as cell surface receptor for the cytokine MIF. MHC II binds peptides derived from antigens that access the endocytic route of antigen presenting cells (APC) and presents them on the cell surface for recognition by the CD4 T-cells. The peptide binding cleft accommodates peptides of 10-30 residues. The peptides presented by MHC class II molecules are generated mostly by degradation of proteins that access the endocytic route, where they are processed by lysosomal proteases and other hydrolases. Exogenous antigens that have been endocytosed by the APC are thus readily available for presentation via MHC II molecules, and for this reason this antigen presentation pathway is usually referred to as exogenous. The removal of the CD74-derived CLIP peptide is facilitated by HLA-DM via direct binding to the alpha-beta-CLIP complex so that CLIP is released. HLA-DM stabilizes MHC class II molecules until primary high affinity antigenic peptides are bound. The MHC II molecule bound to a peptide is then transported to the cell membrane surface. In B-cells, the interaction between HLA-DM and MHC class II molecules is regulated by HLA-DO (Jiang et al. 2019; Santambrogio et al. 2019; Jurewicz and Stern 2019; Dijkstra and Yamaguchi 2019).

As noted above, an alpha and a beta subunit, also referred as MHC class II molecule, forms a heterononamer; 3 MHC class II molecules bind to a CD74 homotrimer (also known as invariant chain or HLA class II histocompatibility antigen gamma chain). In the endosomal/lysosomal system; CD74 undergoes sequential degradation by various proteases, leaving a small fragment termed CLIP (see above) on each MHC class II molecule. An MHC class II molecule interacts with HLA_DM, and HLA_DO in the B-cells, in order to release CLIP and facilitate the binding of antigenic peptides (Lee et al. 2001; Siebold et al. 2004; Kim et al. 2004; Henderson et al. 2007).